A KEGG ortholog group

Pathways
* Cell adhesion molecules (map04514)
* IgSF CAM signaling (map04517)

Diseases
* Charcot-Marie-Tooth disease (H00264)
* Roussy-Levy syndrome (H01155)
* Congenital hypomyelinating neuropathy (H02357)
* Dejerine-Sottas disease (H02359)

Functional classification
* KEGG Orthology (KO) > Brite Hierarchies > Protein families: signaling and cellular processes > Cell adhesion molecules
* KEGG Orthology (KO) > Brite Hierarchies > Protein families: signaling and cellular processes > Lectins
* Cell adhesion molecules > Immunoglobulin superfamily > MPZ family
* Lectins > I-type lectins (Siglecs)

Name of this ortholog: myelin protein zero
KEGG ortholog K06770
Symbol: MPZ

Genes in model organisms
* Homo sapiens (human): MPZ, MPZL1
* Mus musculus (house mouse): Mpz, Mpzl1
* Rattus norvegicus (rat): Mpz
* Danio rerio (zebrafish): mpz

References
* Hayasaka K et al. Isolation and sequence determination of cDNA encoding the major structural protein of human peripheral myelin. Biochem Biophys Res Commun 180:515-8 (1991) PMID:1719967
